Candidate Homo sapiens genes, from OCR of the figure and alias matching: LAG3, AHR, ARNT, FOXP3
Candidate Mus musculus genes, from OCR of the figure and alias matching: Ahr, Arnt, Foxp3

Caption: The schematic representation of Trp metabolism and its influence on Tregs. Trp metabolism produces AhR ligands through KP and microbial-mediated degradation, which affects the generation of Tregs. The relationship between IDO and Tregs is bidirectional, because they can regulate each other via DCs. CTLA-4, GITR, IL-10, IL-35, TGF-β, and IFN-γ are main components of the regulatory responses. Trp: tryptophan; IDO: indoleamine 2, 3-dioxygenase; KP: kynurenine pathway; Kyn: kynurenine; Treg: regulatory T cell; AhR: aryl hydrocarbon receptor; ARNT: aryl hydrocarbon receptor nuclear translocator; FoxP3: forkhead box P3; IL-35: interleukin-35; IL-10: interleukin-10; TGF-β: transforming growth factor beta; GITR: glucocorticoid-induced TNF receptor; CTLA-4: cytotoxic T-lymphocyte antigen-4; DC: dendritic cell; 1-MT: 1-Methyl-tryptophan.
Paper: Tryptophan Metabolism, Regulatory T Cells, and Inflammatory Bowel Disease: A Mini Review. Xueyan Ding, et al. Mediators Inflamm. 2020;2020:9706140. PMC7306093, F2
Pathway figure: Schematic representation of Trp metabolism and its influence on Tregs
